Reaction: Beta 1 4 glycosidic 3 beta D mannuronic 2L guluronic acid (MNXM1094037) = Prealginate KT2440 beta 1 4 linked copolymers of beta D mannuronic acid 5 units (MNXM1094044)
Not balanced or not checked.
Compounds:
- Beta 1 4 glycosidic 3 beta D mannuronic 2L guluronic acid (MNXM1094037; biggM:prealg_MG_32)
- Prealginate KT2440 beta 1 4 linked copolymers of beta D mannuronic acid 5 units (MNXM1094044; biggM:prealginate__M)

The same reaction in each source database:
- BiGG: Beta 1 4 glycosidic  3  beta D mannuronic  2L guluronic acid = Prealginate KT2440   beta 1 4  linked copolymers of  beta D mannuronic acid  5 units

Names: Alginate C5 mannuronate epimerase

Source identifiers: BiGG ALGE2
MetaNetX MNXR154563
